TLK2 (tousled like kinase 2)
Homo sapiens, CollecTRI2

Regulator class: candidate transcription cofactor
Content: signed links from curated resources and from text mining of abstracts (ExTRI2); counts in brackets are statements of an increase or a decrease

Activated targets (4):
- SKP2 (S-phase kinase associated protein 2): ExTRI2; PMID 27694828
- ESR1 (estrogen receptor 1): ExTRI2; PMID 27694828
- BCL2 (BCL2 apoptosis regulator): ExTRI2; PMID 27694828
- ASNS (asparagine synthetase (glutamine-hydrolyzing)): ExTRI2 (2 up, 0 down); PMID 37542132

Targets with no sign in the literature, given a positive sign by the database's default rules (2):
- ASF1A (anti-silencing function 1A histone chaperone): ExTRI2; PMID 26931568
- PEG3 (paternally expressed 3): ExTRI2; PMID 28708136
